EC 2.1.1.333: bacteriochlorophyllide d C-20 methyltransferase

Class: Transferases (EC 2.-.-.-) > Transferring one-carbon groups (EC 2.1.-.-) > Methyltransferases (EC 2.1.1.-)
Reaction catalysed:
- a bacteriochlorophyllide d + S-adenosyl-L-methionine = a bacteriochlorophyllide c + S-adenosyl-L-homocysteine + H(+)
Rhea reactions: a bacteriochlorophyllide d + S-adenosyl-L-methionine = a bacteriochlorophyllide c + S-adenosyl-L-homocysteine + H(+) (RHEA:49180)
Comments:
- The enzyme, found in green sulfur bacteria (Chlorobiaceae) and green flimentous bacteria (Chloroflexaceae), catalyzes the methylation of the C-20 methine bridge position in bacteriochlorophyllide d, forming bacteriochlorophyllide c.
Pathways recorded on its proteins:
- Porphyrin-containing compound metabolism; bacteriochlorophyll biosynthesis (light-independent) (1)

Swiss-Prot proteins (1 in 1 organisms):
- Chlorobaculum tepidum (strain ATCC 49652 / DSM 12025 / NBRC 103806 / TLS) (Chlorobium tepidum): bchU (Q8KGE0)
